Left side:
- butanal: CHEBI:15743; formula C4H8O, charge 0; SMILES CCCC=O
- H2O [water]: CHEBI:15377; formula H2O, charge 0; SMILES O
- 2 x Fe(III)-[cytochrome c]: GENERIC:14399; reactive part Fe(3+) (CHEBI:29034)
Right side:
- butanoate [butyrate]: CHEBI:17968; formula C4H7O2, charge -1; SMILES CCCC(=O)[O-]
- 2 x Fe(II)-[cytochrome c]: GENERIC:10350; reactive part Fe(2+) (CHEBI:29033)
- 3 x H(+) [hydron]: CHEBI:15378; formula H, charge 1; SMILES [H+]
Reaction SMILES (left to right): [H]C(=O)CCC.[Fe+3].[Fe+3].[H]O[H]>>CCCC(=O)[O-].[Fe+2].[Fe+2].[H+].[H+].[H+]
Status: approved, chemically balanced.

Enzymes curated in Swiss-Prot (2 proteins, 1 organisms):
- Pseudomonas putida (strain ATCC 47054 / DSM 6125 / CFBP 8728 / NCIMB 11950 / KT2440): pedH, Quinoprotein alcohol dehydrogenase PedH (Q88JH0; physiological direction left-to-right; curator inference; PMID:28655819); pedE, Quinoprotein alcohol dehydrogenase PedE (Q88JH5; physiological direction left-to-right; curator inference; PMID:28655819)

Literature: PMID:28655819

These participants make up RHEA:79347: butanal + 2 Fe(III)-[cytochrome c] + H2O = butanoate + 2 Fe(II)-[cytochrome c] + 3 H(+)
Specific form of: an aldehyde + 2 Fe(III)-[cytochrome c] + H2O = a carboxylate + 2 Fe(II)-[cytochrome c] + 3 H(+) (RHEA:79339)
